hsa-miR-6812-3p
Homo sapiens, miRTarBase

Content: experimentally tested microRNA to target interactions; genes are those of the organism named

Weak evidence from HITS-CLIP, PMID 19536157 (6):
GMDS, KHSRP, KIAA1958, PPP6R1, PSMB2, SMG1

Weak evidence from HITS-CLIP, PMID 21572407 (2):
FANCC, MED29

Weak evidence from HITS-CLIP, PMID 23313552 (4):
CBX2, GNE, PTGFRN, SLC26A2

Weak evidence from HITS-CLIP, PMID 23824327 (27):
ALDOA ARIH2OS ATP9A CCS CD226 CRISPLD2 CRY2 DNASE1L3 F2 FECH GALNT6 IYD KLF2 LPP MTMR10 MYCBP NFE2L1 NHERF2 ONECUT3 RBM23 RTF1 SERPINC1 TEP1 TIAL1 UTP6
ZBTB7A ZNF74

Weak evidence from HITS-CLIP, PMID 24906430 (4):
- ACSM2A (acyl-CoA synthetase medium chain family member 2A)
- ANG (angiogenin)
- CD300E (CD300e molecule)
- POM121L7P (POM121 transmembrane nucleoporin like 7 pseudogene)

Weak evidence from HITS-CLIP, PMID 27418678 (18):
AKAP5 C6orf132 CCR4 DARS1 EXOC3-AS1 GMEB1 LINC01551 MAGT1 NCF1 NFKBIB NUP205 POLR2D RNF14 SEMA3E TIMM50 WEE1 ZBTB37 ZNF417

Weak evidence from HITS-CLIP, PMID 28735896 (1):
WDR13

Weak evidence from PAR-CLIP, PMID 20371350 (1):
TMEM120B

Weak evidence from PAR-CLIP, PMID 21572407 (1):
- ZBTB8A (zinc finger and BTB domain containing 8A)

Weak evidence from PAR-CLIP, PMID 22012620 (3):
ABCF1, SLC4A1, TRAF3IP2

Weak evidence from PAR-CLIP, PMID 27292025 (7):
- GPR75 (G protein-coupled receptor 75)
- ZNF34 (zinc finger protein 34)
- TAS2R5 (taste 2 receptor member 5)
- ZNF320 (zinc finger protein 320)
- SLC60A2 (solute carrier family 60 member 2)
- GPR161 (G protein-coupled receptor 161)
- MREG (melanoregulin)
